C2b-Proteins (cpd22484) in ModelSEED biochemistry

Synonyms: complement component protein C2b

MetaCyc C2b-Proteins

Formed in:
- C2-Proteins <=> C2a-Proteins + C2b-Proteins (rxn24524, EC 3.4.21.104)
- H2O + C2-Proteins <=> C2a-Proteins + C2b-Proteins (rxn42422)